MNXR151867: D-glycero-beta-D-manno-heptose-7-phosphate aldose-ketose-isomerase

Reaction: D-sedoheptulose 7-phosphate = D-glycero-beta-D-manno-heptose 7-phosphate
Mass and charge balanced.
Compounds:
- D-sedoheptulose 7-phosphate (MNXM733314; chebi:57483), C7H13O10P, charge -2, SMILES O=C(CO)[C@@H](O)[C@H](O)[C@H](O)[C@H](O)COP(=O)([O-])[O-]
- D-glycero-beta-D-manno-heptose 7-phosphate (MNXM739659; chebi:60204), C7H13O10P, charge -2, SMILES O=P([O-])([O-])OC[C@@H](O)[C@H]1O[C@@H](O)[C@@H](O)[C@@H](O)[C@@H]1O
EC numbers: 5.3.1.28 (D-sedoheptulose-7-phosphate isomerase)

The same reaction in each source database:
- KEGG R05645 (D-glycero-beta-D-manno-heptose-7-phosphate aldose-ketose-isomerase): Sedoheptulose 7-phosphate <=> D-glycero-beta-D-manno-Heptose 7-phosphate
- ModelSEED rxn03917 (D-glycero-beta-D-manno-heptose-7-phosphate aldose-ketose-isomerase; D-glycero-D-manno-heptose 7-phosphate aldose-ketose-isomerase; R05645; sedoheptulose 7-phosphate isomerase; sedoheptulose 7-phosphate isomerase (reversible); sedoheptulose7-phosphateisomerase): Sedoheptulose7-phosphate = D-Glycero-D-manno-heptose7-phosphate
- ModelSEED rxn13937 (D-glycero-D-manno-heptose 7-phosphate aldose-ketose-isomerase; D-glycero-beta-D-manno-heptose-7-phosphate aldose-ketose-isomerase; R09768; sedoheptulose 7-phosphate isomerase; sedoheptulose 7-phosphate isomerase (reversible); sedoheptulose7-phosphateisomerase): Sedoheptulose7-phosphate = D-Glycero-D-manno-heptose7-phosphate
- ModelSEED rxn13947 (sedoheptulose 7-phosphate isomerase; D-glycero-D-manno-heptose 7-phosphate aldose-ketose-isomerase; D-glycero-beta-D-manno-heptose-7-phosphate aldose-ketose-isomerase; sedoheptulose 7-phosphate isomerase (reversible); sedoheptulose7-phosphateisomerase): Sedoheptulose7-phosphate = D-Glycero-D-manno-heptose7-phosphate
